# NADPH-ferrihemoprotein reductase
KEGG ortholog K00327
Symbol: POR
EC: 1.6.2.4

Diseases
- Syndromic craniosynostoses (H00458)
- Antley-Bixler syndrome (H01753)
- Disordered steroidogenesis due to cytochrome P450 oxidoreductase (H02315)

Functional classification
- KEGG Orthology (KO) > Not Included in Pathway or Brite > Unclassified: metabolism > Enzymes with EC numbers
- Enzymes > 1. Oxidoreductases > 1.6  Acting on NADH or NADPH > 1.6.2  With a heme protein as acceptor > 1.6.2.4  NADPH---hemoprotein reductase

Genes in model organisms
- Homo sapiens (human): POR
- Mus musculus (house mouse): Por
- Drosophila melanogaster (fruit fly): Cpr
- Caenorhabditis elegans (nematode): emb-8
- Saccharomyces cerevisiae (budding yeast): NCP1
- Arabidopsis thaliana (thale cress): ATR1, ATR2
- Rattus norvegicus (rat): Por
- Danio rerio (zebrafish): porb, pora
- Schizosaccharomyces pombe (fission yeast): ccr1
- Oryza sativa japonica (Japanese rice): 4337244, 4345047, 4347838

Cross-references
- GO: 0003958

References
- Wang M et al. Three-dimensional structure of NADPH-cytochrome P450 reductase: prototype for FMN- and FAD-containing enzymes. Proc Natl Acad Sci U S A 94:8411-6 (1997) PMID:9237990
